Pathway figure: SSA exhibits protective effects across multiple organs, including the alleviation of inflammatory responses, preservation of organ function, reduction of oxidative stress, and improvement of metabolic processes
Paper: Pharmacology, medical uses, and clinical translational challenges of Saikosaponin A: A review. Xiao-Hong Sun, et al. Heliyon. 2024 Nov 30;10(22). PMC11617869, F1

Caption: SSA exhibits protective effects across multiple organs, including the alleviation of inflammatory responses, preservation of organ function, reduction of oxidative stress, and improvement of metabolic processes. It mitigates rhinitis, brain edema, and inflammation by inhibiting the NF-κB signaling pathway. In cardiac protection, SSA acts through the suppression of TGF-β/Smad and Wnt/β-catenin pathways. For pulmonary inflammation, it reduces symptoms by inhibiting the NF-κB/Nrf2 signaling pathway. In liver inflammation, SSA similarly alleviates symptoms via NF-κB inhibition. It protects the pancreas by reducing oxidative stress and improving lipid metabolism, thereby minimizing pancreatic damage. In cases of renal dysfunction, SSA decreases inflammatory factors such as TNF-α, IL-1β, IL-6, and IL-10. It also alleviates endometrial inflammation by suppressing inflammatory cytokines and reduces colitis symptoms through its antioxidant properties and inhibition of TNF-α and IL-1β
